References for The Synthetic Pore-forming Peptide, pPorA/U (pPor) Family (TC 1.D.181)

Krishnan R, S., R. Satheesan, N. Puthumadathil, K.S. Kumar, P. Jayasree, and K.R. Mahendran. (2019). Autonomously Assembled Synthetic Transmembrane Peptide Pore. J. Am. Chem. Soc. 141: 2949-2959.
Puthumadathil, N., S. Krishnan R, G.S. Nair, and K.R. Mahendran. (2022). Assembly of α-helical transmembrane pores through an intermediate state. Nanoscale 14: 6507-6517.